Dysregulated genes and their associated microRNAs in the KEGG MAPK-signaling pathway in colorectal cancer
The MAPK-Signaling Pathway in Colorectal Cancer: Dysregulated Genes and Their Association With MicroRNAs. Martha L Slattery, et al. Cancer Inform. 2018;17:1176935118766522. PMC5888819, Figure 1

Text mining of the figure suggests these Homo sapiens genes: BDNF, MPI, GRB2, SRF, MOS, TBCA, GCK, FAS, DAXX, MAX, CDA, NLK, ME2
